An enzyme

Reaction:
* 3'-end directed exonucleolytic cleavage of viral RNA-DNA hybrid

This enzyme is exoribonuclease H.
EC 3.1.13.2
Class: Hydrolases > Acting on ester bonds > Exoribonucleases producing 5'-phosphomonoesters

Comment:
* This is a secondary reaction to the RNA 5'-end directed cleavage 13-19 nucleotides from the RNA end performed by EC 3.1.26.13 (retroviral ribonuclease H).

History:
* EC 3.1.13.2 created 1978, modified 2010

References:
* Schatz O et al. HIV-1 RT-associated ribonuclease H displays both endonuclease and 3'----5' exonuclease activity. EMBO J 9:1171-6 (1990) PMID:1691093
